Curated lipid reactions of one Rattus norvegicus enzyme (SwissLipids):

- 1,2-di-(9Z-octadecenoyl)-sn-glycero-3-phospho-(N-(5Z,8Z,11Z,14Z-eicosatetraenoyl))-ethanolamine + H2O => H+ + 1,2-di-(9Z-octadecenoyl)-sn-glycero-3-phosphate + anandamide [RHEA:45529]
- H2O + 1,2-di-(9Z-octadecenoyl)-sn-glycero-3-phospho-(N-(9Z-octadecenoyl))-ethanolamine => N-(9Z-octadecenoyl) ethanolamine + H+ + 1,2-di-(9Z-octadecenoyl)-sn-glycero-3-phosphate [RHEA:45533]
- H2O + 1,2-di-(9Z-octadecenoyl)-sn-glycero-3-phospho-(N-octadecanoyl)-ethanolamine => N-octadecanoyl ethanolamine + 1,2-di-(9Z-octadecenoyl)-sn-glycero-3-phosphate + H+ [RHEA:45537]
- 1,2-di(9Z-octadecenoyl)-sn-glycero-3-phospho-(N-hexadecanoyl)-ethanolamine + H2O => N-hexadecanoyl ethanolamine + H+ + 1,2-di-(9Z-octadecenoyl)-sn-glycero-3-phosphate [RHEA:45541]
- 1,2-di-(9Z-octadecenoyl)-sn-glycero-3-phospho-(N-tetradecanoyl)-ethanolamine + H2O => N-tetradecanoylethanolamine + H+ + 1,2-di-(9Z-octadecenoyl)-sn-glycero-3-phosphate [RHEA:45553]
- H2O + 1,2-di-(9Z-octadecenoyl)-sn-glycero-3-phospho-(N-dodecanoyl)-ethanolamine => H+ + N-dodecanoyl ethanolamine + 1,2-di-(9Z-octadecenoyl)-sn-glycero-3-phosphate [RHEA:45557]
- 1-hexadecanoyl-2-(9Z,12Z-octadecadienoyl)-sn-glycero-3-phospho-(N-decanoyl)-ethanolamine + H2O => 1-hexadecanoyl-2-(9Z,12Z-octadecadienoyl)-sn-glycero-3-phosphate + N-decanoyl ethanolamine + H+ [RHEA:45609]
- 1-hexadecanoyl-2-(9Z,12Z-octadecadienoyl)-sn-glycero-3-phospho-(N-octanoyl)-ethanolamine + H2O => N-octanoyl ethanolamine + H+ + 1-hexadecanoyl-2-(9Z,12Z-octadecadienoyl)-sn-glycero-3-phosphate [RHEA:45613]
- H2O + 1-hexadecanoyl-2-(9Z,12Z-octadecadienoyl)-sn-glycero-3-phospho-(N-hexanoyl)-ethanolamine => N-hexanoyl ethanolamine + 1-hexadecanoyl-2-(9Z,12Z-octadecadienoyl)-sn-glycero-3-phosphate + H+ [RHEA:45617]
- H2O + 1-hexadecanoyl-2-(9Z,12Z-octadecadienoyl)-sn-glycero-3-phospho-(N-butanoyl)-ethanolamine => 1-hexadecanoyl-2-(9Z,12Z-octadecadienoyl)-sn-glycero-3-phosphate + H+ + N-butanoyl ethanolamine [RHEA:45621]
- H2O + N-acylphosphatidylethanolamine => N-acylethanolamine + 1,2-diacyl-sn-glycero-3-phosphate + H+ [RHEA:33160]

Name of this entry: Napepld (N-acyl-phosphatidylethanolamine-hydrolyzing phospholipase D, Q769K2), Rattus norvegicus.